Ligand: arachidonic acid
Type: metabolite

Targets:
ClC-2 [CLCN2] (activator, non-selective; human)
K2P10.1 [KCNK10] (activator, non-selective; human; studied at 1-10 µM; PMID 10880510)
K2P13.1 (activator; studied at  ~5 µM; PMID 25148687)
K2P18.1 [KCNK18] (inhibitor, non-selective; human; studied at 10-50 µM; PMID 12754259)
K2P2.1 [KCNK2] (activator, activation; pEC50 5.0; human; studied at 1-10 µM; PMID 9687497)
K2P3.1 [KCNK3] (channel blocker; pIC50 1.0; human; PMID 11226154)
K2P4.1 [KCNK4] (activator; human; studied at 1-10 µM; PMID 9628867)
K2P4.1 [Kcnk4] (activator, positive; rat; PMID 7623282)
Kir2.3 [KCNJ4] (activator, agonist; pEC50 6.3; human; PMID 11306688)
Kir3.4 [Kcnj5] (activator, agonist; rat; PMID 2492640)
Kv4.2 [Kcnd2] (channel blocker; pIC50 5.7; rat; PMID 10503950, 8786428)
Maxi Cl- (channel blocker, non-selective; human)
protein kinase C zeta [PRKCZ] (activator, activation, non-selective; human; PMID 7744003)
TRPC6 [TRPC6] (activator, non-selective; human)
TRPM2 [TRPM2] (activator, potentiation; human; PMID 11804595)
TRPV4 [Trpv4] (activator, activation; pEC50 5.0; mouse; PMID 12879072)
VRAC (channel blocker, non-selective; human)